ERF: pathway-derived functional interactions
Reactome functional interaction network. Organism: Homo sapiens.

ERF is acted on by [expression control] EGR1, NR3C1.
ERF is functionally linked, without direction, to [catalysis, inhibition] MAPK1, MAPK3.